Organism: Homo sapiens
Source: DisGeNet, disease

Members (3):
1. PLAT, PLAU, ZC3H12A

Category: Arterial Occlusive Diseases